Organism: Streptococcus uberis 0140J
Source: RegPrecise 3
Regulator type: RNA regulatory element
Size: 1 genes in 1 operons
Method: comparative genomics reconstruction; positions are relative to the first gene's start codon

Regulated operons:
- thrS. Element: AATAACAAAGAAGAC... at -260 (score 68). Genes: thrS (SUB0540): Threonyl-tRNA synthetase (EC 6.1.1.3).

Regulon: T-box(Thr) regulon
Biological process: Amino acid metabolism
Effector: Thr-tRNA
Regulator family: RF00230
Regulog: T-box(Thr) - Streptococcaceae
